# NAD biosynthesis from 2-amino-3-carboxymuconate semialdehyde (PWY-5653)

Organism: Pseudomonas aeruginosa PAO1
Source: PAMDB

## Proteins
Nicotinate-nucleotide adenylyltransferase (nadD, PA4006); Nicotinate-nucleotide pyrophosphorylase [carboxylating] (nadC, PA4524)

## Metabolites
aminocarboxymuconate+semialdehyde; CO2; 5-phospho-alpha-D-ribose+1-diphosphate; quinolinate; H2O; L-glutamine; L-glutamate; AMP; NAD+; H+; ATP; beta-nicotinate+D-ribonucleotide; nicotinate+adenine+dinucleotide; diphosphate